ISW1 (SGD:S000000449)
GO-CAM causal activity model. Organism: Saccharomyces cerevisiae S288C.

Annotated activities:
- ISW1 acts in termination of RNA polymerase II transcription [PMID 12504018]
- ISW1 acts in chromatin remodeling [PMID 11238381]
- ISW1 acts in sister chromatid cohesion [PMID 27185881]
- ISW1 acts in termination of RNA polymerase I transcription [PMID 17259992]
- ISW1 acts in DNA-templated transcription elongation [PMID 15949446]
- ISW1 acts in regulation of chromatin organization [PMID 22922743]
- ISW1 acts in regulation of transcriptional start site selection at RNA polymerase II promoter [PMID 19948887]
- ISW1 acts in positive regulation of transcription by RNA polymerase II [PMID 16468993]
- ISW1 has nucleosome array spacer activity [PMID 26861626]
- ISW1 has rDNA binding [PMID 17259992]
- ISW1 has transcription cis-regulatory region binding [PMID 23468649]
Other statements:
- ISW1 (contributes to ATP hydrolysis activity) [PMID 12482963]
- ISW1 (contributes to DNA binding) [PMID 12482963]
- ISW1 (contributes to nucleosome binding) [PMID 12482963]
- ISW1 (located in nucleolar chromatin) [PMID 17259992]
- ISW1 (located in nucleus) [PMID 22842922]
- ISW1 (part of Isw1a complex) [PMID 12482963]
- ISW1 (part of Isw1b complex) [PMID 12482963]